ABCB10 (Homo sapiens): relations recorded in Comparative Toxicogenomics Database

ABCB10 is affected by (-)-epigallocatechin 3-gallate [PMID 18851785]; 4,4'-sulfonyldiphenol [PMID 31945527]; Aflatoxin B2 alpha [PMID 30157460]; Copper [PMID 20971185]; N(alpha)-methyl-L-tryptophan [PMID 31054353]; aflatoxin B1 [PMID 30157460]; all-trans-retinoic acid [PMID 12875902, 33167477]; aristolochic acid A [PMID 33212167]; atrazine [PMID 22378314]; benzo[a]pyrene [PMID 16545412, 27901495]; butanal [PMID 26079696]; calcitriol [PMID 12875902]; cobalt dichloride [PMID 19320972]; copper(II) oxide [PMID 22077320]; copper(II) sulfate [PMID 19549813]; cyclosporin A [PMID 20106945, 25562108]; doxorubicin [PMID 29803840]; paracetamol [PMID 25704631, 33387578]; perfluorooctane-1-sulfonic acid [PMID 27153767]; pinosylvin [PMID 23333577]; sulforaphane [PMID 26833863]; urethane [PMID 28818685]; valproic acid [PMID 23179753, 24935251, 29154799].